TK-mediated signaling pathway promoting HaCaT keratinocyte migration
A Novel Signaling Pathway of Tissue Kallikrein in Promoting Keratinocyte Migration: Activation of Proteinase-Activated Receptor 1 and Epidermal Growth Factor Receptor. Lin Gao, et al. Exp Cell Res. ;316(3):376-389. PMC2812679, F8

Schematic diagram of TK-mediated signaling pathway promoting HaCaT keratinocyte migration.

Text mining of the figure suggests these Homo sapiens genes: AR, HBEGF, EGF, SRC
Text mining of the figure suggests these Mus musculus genes: Ar, ag, Par1, sch, Hbegf, Egf, Src
